# carotenoid isomerooxygenase
KEGG ortholog K18048
Symbol: ninaB
EC: 1.13.11.65

Functional classification:
  KEGG Orthology (KO) > Not Included in Pathway or Brite > Unclassified: metabolism > Enzymes with EC numbers
  Enzymes > 1. Oxidoreductases > 1.13  Acting on single donors with incorporation of molecular oxygen (oxygenases) > 1.13.11  With incorporation of two atoms of oxygen > 1.13.11.65  carotenoid isomerooxygenase

Genes in model organisms:
  Drosophila melanogaster (fruit fly): ninaB

References:
  Oberhauser V et al. NinaB combines carotenoid oxygenase and retinoid isomerase activity in a single polypeptide. Proc Natl Acad Sci U S A 105:19000-5 (2008) doi:10.1073/pnas.0807805105
